hsa-miR-3157-5p
Homo sapiens, miRTarBase

Content: experimentally tested microRNA to target interactions; genes are those of the organism named

Weak evidence from CLASH, PMID 23622248 (5):
CAP1, CNOT12, DIDO1, MED11, PIGS

Weak evidence from HITS-CLIP, PMID 19536157 (18):
- GPR55 (G protein-coupled receptor 55)
- YWHAZ (tyrosine 3-monooxygenase/tryptophan 5-monooxygenase activation protein zeta)
- MAPK1 (mitogen-activated protein kinase 1)
- HINFP (histone H4 transcription factor)
- HSBP1 (heat shock factor binding protein 1)
- ZFP36L1 (ZFP36 like 1 zinc finger CCCH-type)
- SETDB2 (SET domain bifurcated histone lysine methyltransferase 2)
- DIP2A (DIP2 acetate--CoA ligase A)
- POLL (DNA polymerase lambda)
- CYP20A1 (cytochrome P450 family 20 subfamily A member 1)
- PTPRF (protein tyrosine phosphatase receptor type F)
- SNAP25 (synaptosome associated protein 25)
- STK4 (serine/threonine kinase 4)
- RFLNB (refilin B)
- RAB11FIP4 (RAB11 family interacting protein 4)
- UTP4 (UTP4 small subunit processome component)
- LMTK2 (lemur tail kinase 2)
- WDPCP (WD repeat containing planar cell polarity effector)

Weak evidence from HITS-CLIP, PMID 23313552 (9):
CLN8 KCNK6 LAX1 FOXJ3 SLC2A11 CDK9 SDE2 CD164 RPL35

Weak evidence from HITS-CLIP, PMID 23824327 (37):
- HNRNPC (heterogeneous nuclear ribonucleoprotein C)
- BRCC3 (BRCA1/BRCA2-containing complex subunit 3)
- GAN (gigaxonin)
- ZC2HC1C (zinc finger C2HC-type containing 1C)
- TTPAL (alpha tocopherol transfer protein like)
- SH3D19 (SH3 domain containing 19)
- RDX (radixin)
- TXNL1 (thioredoxin like 1)
- ALDOA (aldolase, fructose-bisphosphate A)
- EXOG (exo/endonuclease G)
- DYRK1A (dual specificity tyrosine phosphorylation regulated kinase 1A)
- UTP6 (UTP6 small subunit processome component)
- ATP5MC1 (ATP synthase membrane subunit c locus 1)
- ZFP30 (ZFP30 zinc finger protein)
- PLA2G4A (phospholipase A2 group IVA)
- TIMM8A (translocase of inner mitochondrial membrane 8A)
- SH3PXD2A (SH3 and PX domains 2A)
- RBFOX1 (RNA binding fox-1 homolog 1)
- TIRAP (TIR domain containing adaptor protein)
- PDE11A (phosphodiesterase 11A)
- NFATC2 (nuclear factor of activated T cells 2)
- CLIC6 (CLIC family member 6)
- CFAP91 (cilia and flagella associated protein 91)
- TMTC1 (transmembrane O-mannosyltransferase targeting cadherins 1)
- LYVE1 (lymphatic vessel endothelial hyaluronan receptor 1)
- ANKRD62 (ankyrin repeat domain 62)
- ETV6 (ETS variant transcription factor 6)
- BRIX1 (biogenesis of ribosomes BRX1)
- ATXN7L3 (ataxin 7 like 3)
- PTAFR (platelet activating factor receptor)
- GALM (galactose mutarotase)
- GDE1 (glycerophosphodiester phosphodiesterase 1)
- PSMB2 (proteasome 20S subunit beta 2)
- TMEM134 (transmembrane protein 134)
- ZNF101 (zinc finger protein 101)
- UBE2J1 (ubiquitin conjugating enzyme E2 J1)
- FLVCR1 (FLVCR choline and heme transporter 1)

Weak evidence from HITS-CLIP, PMID 27418678 (2):
MRO MTG2

Weak evidence from PAR-CLIP, PMID 20371350 (2):
PYGB, RIMBP3C

Weak evidence from PAR-CLIP, PMID 21572407 (3):
- MASTL (microtubule associated serine/threonine kinase like)
- CCND1 (cyclin D1)
- RNF6 (ring finger protein 6)

Weak evidence from PAR-CLIP, PMID 22012620 (9):
- COL18A1 (collagen type XVIII alpha 1 chain)
- DSN1 (DSN1 component of MIS12 kinetochore complex)
- GPR180 (G protein-coupled receptor 180)
- PEX14 (peroxisomal biogenesis factor 14)
- PNMA5 (PNMA family member 5)
- PRIM1 (DNA primase subunit 1)
- SORCS2 (sortilin related VPS10 domain containing receptor 2)
- TAF1D (TATA-box binding protein associated factor, RNA polymerase I subunit D)
- ZNF76 (zinc finger protein 76)

Weak evidence from PAR-CLIP, PMID 22100165 (4):
- ALG14 (ALG14 UDP-N-acetylglucosaminyltransferase subunit)
- BRCA2 (BRCA2 DNA repair associated)
- GNPDA1 (glucosamine-6-phosphate deaminase 1)
- HUNK (hormonally up-regulated Neu-associated kinase)

Weak evidence from PAR-CLIP, PMID 22291592 (6):
LRRC58, BAZ2A, KCNJ6, NALF2, PCDHGB4, MANBAL

Weak evidence from PAR-CLIP, PMID 23446348 (5):
- ABCA6 (ATP binding cassette subfamily A member 6)
- PARD6B (par-6 family cell polarity regulator beta)
- RRP36 (ribosomal RNA processing 36)
- TMEM245 (transmembrane protein 245)
- ZNF711 (ZFX family zinc finger ZNF711)

Weak evidence from PAR-CLIP, PMID 23592263 (4):
CTNS, MRPS23, OSBP, YWHAG

Weak evidence from PAR-CLIP, PMID 23708386 (2):
- DMAC2L (distal membrane arm assembly component 2 like)
- SOS1 (SOS Ras/Rac guanine nucleotide exchange factor 1)

Weak evidence from PAR-CLIP, PMID 26701625 (6):
MYC, NCAPH, FBRS, ANKRD65, NPLOC4, SMIM15

Weak evidence from PAR-CLIP, PMID 27292025 (9):
ARHGEF39, GPN1, KNSTRN, MIEF2, MXRA8, NUP42, POFUT2, RTCB, UBQLN4
